EC 1.5.4.1: pyrimidodiazepine synthase (BRENDA)
Reaction: 2-amino-6-acetyl-3,7,8,9-tetrahydro-3H-pyrimido[4,5-b][1,4]diazepin-4-one + glutathione disulfide + H2O = 6-pyruvoyltetrahydropterin + 2 glutathione
Class: Oxidoreductases > Acting on the CH-NH group of donors > With a disulfide as acceptor
Synonyms: More, PDA synthase
KEGG pathways: Folate biosynthesis; Glutathione metabolism
MetaCyc pathways: drosopterin and aurodrosopterin biosynthesis

Protein:
- enzyme mRNA is present at late pupal stage at a high level and in early adult, but in substantially lower level; Drosophila melanogaster [Kim 2006]
- wild-type flies; Drosophila melanogaster [Wiederrecht 1984]
- cl (Q9VMQ9) (gene clot); Drosophila melanogaster [Giordano 2003]

Reaction and mechanism:
- 2-amino-6-acetyl-3,7,8,9-tetrahydro-3H-pyrimido[4,5-b][1,4]diazepin-4-one + glutathione disulfide + H2O = 6-pyruvoyltetrahydropterin + 2 glutathione (active site contains the sequence Cys-Pro-Tyr-Cys); Drosophila melanogaster [Giordano 2003]

Natural substrates and products:
- 6-pyruvoyl-tetrahydropterin + glutathione -> pyrimidodiazepine + glutathione disulfide (essential step in the biosynthesis of red components of the flye's eye pigments drosopterins); Drosophila melanogaster [Giordano 2003]
- 6-pyruvoyltetrahydropterin + glutathione <=> glutathione disulfide + pyrimidodiazepine (enzyme is involved in the formation of the eye pigment drosopterin in Drosophila melanogaster, eye color mutant sepia is missing PDA synthase); Drosophila melanogaster [Wiederrecht 1984]

Substrates and products:
- 6-pyruvoyl-tetrahydropterin + glutathione -> pyrimidodiazepine + glutathione disulfide; Drosophila melanogaster [Giordano 2003, Kim 2006]
- 6-pyruvoyltetrahydropterin + glutathione <=> glutathione disulfide + pyrimidodiazepine; Drosophila melanogaster [Wiederrecht 1984]
- dihydroneopterin triphosphate + glutathione -> ?; Drosophila melanogaster [Wiederrecht 1984]
- glutathione disulfide + pyrimidodiazepine <=> 6-pyruvoyltetrahydropterin + glutathione; Drosophila melanogaster [Wiederrecht 1984]
- pyruvoyltetrahydropterin + glutathione -> 2-amino-4-oxo-6-acetyl-7,8-dihydro-3H,9H-pyrimido[4,5-b]-[1,4]diazepine (product: PDA); Drosophila melanogaster [Wiederrecht 1984]

Activators (+):
- 2-mercaptoethanol (required for the in vitro assay); Drosophila melanogaster [Giordano 2003]

KM:
- 0.0085 mM for dihydroneopterin triphosphate; Drosophila melanogaster [Wiederrecht 1984]
- 1.8 mM for glutathione; Drosophila melanogaster [Wiederrecht 1984]

Specific activity:
- 0.8 µmol/min/mg; Drosophila melanogaster [Wiederrecht 1984]
- 124 µmol/min/mg (30°C, pH 7.5); Drosophila melanogaster [Kim 2006]

Source tissue:
- head; Drosophila melanogaster [Wiederrecht 1984]
- head (exclusive expression in the head); Drosophila melanogaster [Kim 2006]

Subunits:
- dimer (2 * 24000, SDS-PAGE); Drosophila melanogaster [Wiederrecht 1984]
- dimer (2 * 28000, SDS-PAGE); Drosophila melanogaster [Kim 2006]

Molecular weight:
- 24000 Da (2 * 24000, SDS-PAGE); Drosophila melanogaster [Wiederrecht 1984]
- 28000 Da (2 * 28000, SDS-PAGE); Drosophila melanogaster [Kim 2006]
- 48000 Da (gel filtration); Drosophila melanogaster [Wiederrecht 1984]
- 56000 Da (gel filtration); Drosophila melanogaster [Kim 2006]

Temperature optimum:
- 30 °C; Drosophila melanogaster [Wiederrecht 1984]

Storage:
- -80°C, enzyme purified through the Affi-Gel blue step is stable for at least 9 months; Drosophila melanogaster [Wiederrecht 1984]
- -80°C, enzyme purified through the final step stable for at least 1-2 weeks; Drosophila melanogaster [Wiederrecht 1984]

Cloning:
- DNA and amino acid sequence determination and analysis; Drosophila melanogaster [Giordano 2003]
- gene encoding enzyme is the structural gene for the eye colour mutant sepia; Drosophila melanogaster [Kim 2006]

Names used:
- enzyme belongs to the thioredoxin-like protein superfamily; Drosophila melanogaster [Giordano 2003]

References:
[Wiederrecht 1984] Wiederrecht, G.J.; Brown, G.M. Purification and properties of the enzymes from Drosophila melanogaster that catalyze the conversion of dihydroneopterin triphosphate to the pyrimidodiazepine precursor of the drosopterins (1984), J. Biol. Chem., 259, 14121-14127.
[Giordano 2003] Giordano, E.; Peluso, I.; Rendina, R.; Digilio, A.; Furia, M. The clot gene of Drosophila melanogaster encodes a conserved member of the thioredoxin-like protein superfamily (2003), Mol. Genet. Genomics, 268, 692-697.
[Kim 2006] Kim, J.; Suh, H.; Kim, S.; Kim, K.; Ahn, C.; Yim, J. Identification and characteristics of the structural gene for the Drosophila eye colour mutant sepia, encoding PDA synthase, a member of the Omega class glutathione S-transferases (2006), Biochem. J., 398, 451-460.